Organism: Pasteurella multocida (strain Pm70)

Sub-pathway: 1-deoxy-D-xylulose 5-phosphate from D-glyceraldehyde 3-phosphate and pyruvate
Step 1 of 1: 1-deoxy-D-xylulose-5-phosphate synthase, gene dxs (PM0532), UniProt P57848, EC 2.2.1.7
  D-glyceraldehyde 3-phosphate + pyruvate + H(+) = 1-deoxy-D-xylulose 5-phosphate + CO2 [RHEA:12605]
  Cofactors: Mg(2+), thiamine diphosphate
  Evidence for the pathway: by sequence model

Pathway: 1-deoxy-D-xylulose 5-phosphate biosynthesis (metabolic intermediate biosynthesis) in Pasteurella multocida (strain Pm70).
